Photocatalytic degradation and transformation of pharmaceuticals using exfoliated metal-free g-C3N4
Photocatalytic degradation and transformation of pharmaceuticals using exfoliated metal-free g-C3N4. Petr Praus, et al. iScience. 2025 Dec 19;28(12). PMC12682146, S1

Proposed transformation pathways for the photocatalytic degradation of ofloxacin
